[Ac-His1]PACAP-27
Type: peptide

Targets:
PAC1 receptor [Adcyap1r1] (agonist; pKi 8.0; rat; PMID 7774670)
PAC1 receptor [Adcyap1r1] (agonist; pKi 8.3; rat; PMID 7774670)